BAY 55-9837
Type: peptide

Targets:
1. PAC1 receptor [ADCYAP1R1] (agonist; pIC50 5.0; human; PMID 11978642)
2. VPAC1 receptor [VIPR1] (agonist; pEC50 7.0; human; PMID 11978642)
3. VPAC1 receptor [VIPR1] (agonist; pIC50 5.1; human; PMID 11978642)
4. VPAC2 receptor [VIPR2] (agonist; pEC50 9.4; human; PMID 11978642)
5. VPAC2 receptor [VIPR2] (agonist; pIC50 7.2; human; PMID 11978642)